EC 1.14.19.45: sn-1 oleoyl-lipid 12-desaturase (BRENDA)
Synonyms: DELTA12 desaturase, DELTA12-acyl-lipid desaturase, DELTA5 Des, DELTA5 desaturase, DesA
BRENDA pathways: arachidonate biosynthesis
MetaCyc pathways: linoleate biosynthesis III (cyanobacteria)

Demin, I.; Naraikina, N.; Tsedendambaev, V.; Moshkov, I.; Trunova, T. Integration of the cyanobacterial DesA gene for DELTA12-acyl-lipid desaturase improves potato tolerance to paraquat-induced oxidative stress (2011), Russ. J. Plant Physiol., 58, 660-666.
Organisms: Synechocystis sp.
Substrates and products: oleic acid + reduced acceptor + O2 -> linoleic acid + acceptor + H2O
Cloning: expressed in Solanum tuberosum cultivar Desnitsa
Names used: DELTA12-acyl-lipid desaturase; DesA

Chazarreta Cifre, L.; Alemany, M.; de Mendoza, D.; Altabe, S. Exploring the biosynthesis of unsaturated fatty acids in Bacillus cereus ATCC 14579 and functional characterization of novel acyl-lipid desaturases (2013), Appl. Environ. Microbiol., 79, 6271-6279.
Organisms: Bacillus cereus, Bacillus cereus ATCC 14579
Cofactors: Ferredoxin [Bacillus cereus]; flavodoxin [Bacillus cereus]
Localisation: membrane [Bacillus cereus]
Subunits: x * 39805, calculated from amino acid sequence [Bacillus cereus]
Molecular weight: 39805 Da (x * 39805, calculated from amino acid sequence) [Bacillus cereus]
Cloning: expressed in Bacillus subtilis [Bacillus cereus]
Names used: DELTA5 Des [Bacillus cereus]; DELTA5 desaturase [Bacillus cereus]; DesA [Bacillus cereus]

Sakamoto, T.; Wada, H.; Nishida, I.; Ohmori, M.; Murata, N. Identification of conserved domains in the DELTA12 desaturases of cyanobacteria (1994), Plant Mol. Biol., 24, 643-650.
Organisms: Synechocystis sp., Trichormus variabilis
Protein: desA (Q55230) [Synechocystis sp.]; desA (Q79F72) [Trichormus variabilis]
Natural substrates and products: 1-oleoyl-2-acyl-[glycerolipid] + reduced ferredoxin [iron-sulfur] cluster + O2 + H+ -> 1-linoleoyl-2-acyl-[glycerolipid] + oxidized ferredoxin [iron-sulfur] cluster + H2O [Synechocystis sp., Trichormus variabilis]
Cofactors: Ferredoxin [Synechocystis sp., Trichormus variabilis]
Subunits: x * 40300, calculated from amino acid sequence [Synechocystis sp.]; x * 41300, calculated from amino acid sequence [Trichormus variabilis]
Molecular weight: 40300 Da (x * 40300, calculated from amino acid sequence) [Synechocystis sp.]; 41300 Da (x * 41300, calculated from amino acid sequence) [Trichormus variabilis]
Names used: DELTA12 desaturase [Synechocystis sp., Trichormus variabilis]; DesA [Synechocystis sp., Trichormus variabilis]

Tezaki, S.; Iwama, R.; Kobayashi, S.; Shiwa, Y.; Yoshikawa, H.; Ohta, A.; Horiuchi, H.; Fukuda, R. DELTA12-fatty acid desaturase is involved in growth at low temperature in yeast Yarrowia lipolytica (2017), Biochem. Biophys. Res. Commun., 488, 165-170 .
Organisms: Yarrowia lipolytica
Protein: YALI0_B10153g (Q6CF55)
Function: physiological function (the enzyme is involved in growth of Yarrowia lipolytica at low temperature)
Expression: up-regulated (the transcription of FAD2 is upregulated in response to n-alkanes and fatty acids, and to lower temperature. The transcript levels of FAD2 are higher in the cells cultured in the medium containing n-dodecane, n-octadecane, or oleic acid at 30°C, when compared with that in the medium containing glucose. The transcript level of FAD2 is higher at 12°C, compared with that at 30°C)
Names used: DELTA12-fatty acid desaturase; FAD2; YALI0B10153g

Zagoskina N.V, Z.N.; Pryadekhina E.V, P.E.; Lapshin P.V, L.P.; Yureva N.O, Y.N.; Goldenkova-Pavlova I.V, G.I. Morphophysiological and biochemical characteristics of potato plants with various expression rates of the DELTA12 acyl-lipid desaturase gene (2014), Biol. Bull., 41, 126-132 .
Organisms: Synechocystis sp. PCC 6803
Protein: desA (P20388)
Cloning: the introduction of the desA gene into potato plants promotes rapid growth as compared to the control plants, which, in turn, is accompanied by changes in the accumulation of pigments and phenolic compounds. The transformed plants show faster growth and faster ontogenesis as compared to controls, which is accompanied with changes in the accumulation of photosynthetic pigments (chlorophylls a and b, carotenoids) and phenolic compounds, including flavonoids in the leaves. These characteristics are pronounced to a high degree in Line II plants with high expression rates of the desA gene, whereas Line I plants (moderate expression rate) are similar to control plants in many parameters
Names used: DELTA12 acyl-lipid desaturase

Cui, J.; He, S.; Ji, X.; Lin, L.; Wei, Y.; Zhang, Q. Identification and characterization of a novel bifunctional DELTA12/DELTA15-fatty acid desaturase gene from Rhodosporidium kratochvilovae (2016), Biotechnol. Lett., 38, 1155-1164 .
Organisms: Rhodotorula kratochvilovae, Rhodotorula kratochvilovae YM25235
Protein: A0A024B710 (A0A024B710: isolated from Chenghai Lake in Yunnan, China) [Rhodotorula kratochvilovae, Rhodotorula kratochvilovae YM25235]
Natural substrates and products: a 1-oleoyl-2-acyl-[glycerolipid] + 2 reduced ferredoxin [iron-sulfur] cluster + O2 + 2 H+ -> a 1-linoleoyl-2-acyl-[glycerolipid] + 2 oxidized ferredoxin [iron-sulfur] cluster + 2 H2O [Rhodotorula kratochvilovae]; the enzyme produces linoleic acid and alpha-linolenic acid, overview [Rhodotorula kratochvilovae, Rhodotorula kratochvilovae YM25235]
Substrates and products: absence of desaturation activity of RKD12 for C16 substrates [Rhodotorula kratochvilovae, Rhodotorula kratochvilovae YM25235]
Function: evolution (bifunctional DELTA12/DELTA15-desaturases are widely found in fungi species belonging to Ascomycota and Basidiomycota. Enzyme RKD12 shares higher homology to the Cop-odeA, it only exhibits DELTA12 and DELTA15 desaturation activity on C18 substrates without preference) [Rhodotorula kratochvilovae]; physiological function (for better adaptation to low temperatures, YM25235 may have evolved some adaptative mechanisms that might include the alteration of unsaturation levels of fatty acids in membrane lipids involving th enzyme) [Rhodotorula kratochvilovae]; physiological function (increased RKD12 mRNA expression level and PUFAs content at low temperature might be helpful for the cold adaptation of Rhodosporidium kratochvilovae YM25235) [Rhodotorula kratochvilovae]
Expression: up-regulated (a culture temperature downshift from 28°C to 15°C induces the enzyme) [Rhodotorula kratochvilovae]
Subunits: x * 50600, about, sequence calculation [Rhodotorula kratochvilovae]; x * 50634, calculated from sequence [Rhodotorula kratochvilovae]
Cloning: gene RKD12, DNA and amino acid sequence determination and analysis, sequence comparisons and phylogenetic analysis, quantitative real-time PCR enzyme expression analysis, recombinant expression in Saccharomyces cerevisiae [Rhodotorula kratochvilovae]; RKD12 is further transformed into Saccharomyces cerevisiae for functional characterization [Rhodotorula kratochvilovae]
Names used: bifunctional DELTA12/DELTA15-fatty acid desaturase [Rhodotorula kratochvilovae]; DELTA(12) fatty acid desaturase [Rhodotorula kratochvilovae]; DELTA12-desaturase [Rhodotorula kratochvilovae]; cf. EC 1.14.19.13 [Rhodotorula kratochvilovae]; RKD12 [Rhodotorula kratochvilovae]; RKD12 (bifunctional DELTA12/DELTA15-desaturase gene) [Rhodotorula kratochvilovae]

Diomande, S.E.; Doublet, B.; Vasai, F.; Guinebretiere, M.H.; Broussolle, V.; Brillard, J. Expression of the genes encoding the CasK/R two-component system and the DesA desaturase during Bacillus cereus cold adaptation (2016), FEMS Microbiol. Lett., 363, fnw174 .
Organisms: Bacillus cereus, Bacillus cereus ATCC 14579
Protein: A0A063CBY7 [Bacillus cereus, Bacillus cereus ATCC 14579]
Expression: desA expression is repressed during the lag phase at low temperature in presence of unsaturated fatty acids, in a CasK/R(two-component system)-independent manner (down-regulated) [Bacillus cereus]; Bacillus cereus the promoter activity of the desA gene encoding the DELTA5 fatty acid desaturase, providing unsaturated fatty acids required for low temperature adaptation, is repressed in the casK/R mutant grown at 12°C versus 37°C. The CasK/R two-component system activates desA expression during Bacillus cereus growth at low temperature, allowing an optimal unsaturation of the fatty acids. In contrast, desA expression is repressed during the lag phase at low temperature in presence of unsaturated fatty acids, in a CasK/R-independent manner (down-regulated) [Bacillus cereus]; Bacillus cereus the promoter activity of the desA gene encoding the DELTA5 fatty acid desaturase, providing unsaturated fatty acids required for low temperature adaptation, is repressed in the casK/R mutant grown at 12°C versus 37°C. The CasK/R two-component system activates desA expression during Bacillus cereus growth at low temperature, allowing an optimal unsaturation of the fatty acids. In contrast, desA expression is repressed during the lag phase at low temperature in presence of unsaturated fatty acids, in a CasK/R-independent manner (up-regulated) [Bacillus cereus]; the two-component system CasK/R activates desA expression during Bacillis cereus growth at low temperature, allowing an optimal unsaturation of the fatty acids (up-regulated) [Bacillus cereus]
Names used: DesA desaturase [Bacillus cereus]

Sun, R.; Gao, L.; Yu, X.; Zheng, Y.; Li, D.; Wang, X. Identification of a DELTA12 fatty acid desaturase from oil palm (Elaeis guineensis Jacq.) involved in the biosynthesis of linoleic acid by heterologous expression in Saccharomyces cerevisiae (2016), Gene, 591, 21-26 .
Organisms: Elaeis guineensis, Elaeis guineensis Jacq.
Protein: A0A1B0YC62 [Elaeis guineensis, Elaeis guineensis Jacq.]
Function: metabolism (the enzyme is involved in the biosynthesis of linoleic acid) [Elaeis guineensis]
Source tissue: fruit (highest accumulation in the mesocarp of fruits at 120-140 DAP (i.e. the fourth period of fruit development) and, despite having different expression levels, the other four stages are at significantly lower levels compared with the fourth stage) [Elaeis guineensis]; mesocarp (highest accumulation in the mesocarp of fruits at 120-140 DAP (i.e. the fourth period of fruit development) and, despite having different expression levels, the other four stages are at significantly lower levels compared with the fourth stage) [Elaeis guineensis]
Cloning: heterologous expression in Saccharomyces cerevisiae. Plasmid pYES2-egFAD2 is transformed into Saccharomyces cerevisiae strain INVSc1 using lithium acetate method for expression under the induction of galactose [Elaeis guineensis]
Names used: DELTA12 fatty acid desaturase [Elaeis guineensis]

Rodriguez-Rodriguez, M.; Salas, J.; Venegas-Caleron, M.; Garces, R.; Martinez-Force, E. Molecular cloning and characterization of the genes encoding a microsomal oleate DELTA12 desaturase (CsFAD2) and linoleate DELTA15 desaturase (CsFAD3) from Camelina sativa (2016), Ind. Crops Prod., 89, 405-415 .
Organisms: Camelina sativa
Protein: LOC104776214 (E7CCB4), LOC104764975 (E7CCB6), FAD23 (M4HN37) (LOC104776214 (E7CCB4): FAD2-2; LOC104764975 (E7CCB6): FAD2-1; FAD23 (M4HN37): FAD2-3)
Metals and ions: Fe2+ (two Fe2+ ions bound in the His box)
Function: evolution (three different copies of the genes FAD2 and FAD3 are identified, which contain three histidine rich motifs (HXCGHX, HRXHH andHVXHH) and six highly conserved transmembrane domains. Comparing their sequences, the CsFAD2copies accommodate four conservative changes (E36D, R48H, V97A, and A177P) and two semi-conservative ones (V63I and L249M), whereas only one semi-conservative change (A327S) is detected in CsFAD3 but with two extra amino acids (H147 and G148))
Localisation: endoplasmic reticulum; membrane (integral membrane enzyme); microsome
Source tissue: cotyledon; hypocotyl; leaf; root; seed (high expression level, particularly from 6 to 12 DAF and from 18 to 24 DAF,corresponding with the phases of seed expansion and oil accumula-tion respectively); seed (high expression level, particularly from 6 to 12 days after flowering and from 18 to 24 days after flowering , corresponding with the phases of seed expansion and oil accumulation respectively)
Subunits: x * 44100, about, sequence calculation
pI: 8 (sequence calculation); 8.1 (sequence calculation)
Cloning: gene CsFAD2, variant FAD2-1, genetic structure, DNA and amino acid sequence determination and analysis, sequence comparisons and phylogenetic analysis, quantitative real-time PCR enzyme expression analysis, subcloning in Escherichia coli strain XL1-Blue, and functional recombinant expression in Saccharomyces cerevisiae strain W303-1A. The recombinant CsFAD2 shows conversion of 18:1DELTA9 to 18:2DELTA9,12, slightly better at 30°C than at 22°C, and it is also able to desaturate palmitoleic acid (16:1DELTA9) to hexadecadienoic acid (16:2DELTA9,12). Fatty acid composition of Saccharomyces cerevisiae cells overexpressing CsFAD2 microsomal desaturase and grown at two different temperatures, overview; gene CsFAD2, variant FAD2-2, genetic structure, DNA and amino acid sequence determination and analysis, sequence comparisons and phylogenetic analysis, quantitative real-time PCR enzyme expression analysis, subcloning in Escherichia coli strain XL1-Blue, and functional recombinant expression in Saccharomyces cerevisiae strain W303-1A. The recombinant CsFAD2 shows conversion of 18:1DELTA9 to 18:2DELTA9,12, slightly better at 30°C than at 22°C, and it is also able to desaturate palmitoleic acid (16:1DELTA9) to hexadecadienoic acid (16:2DELTA9,12). Fatty acid composition of Saccharomyces cerevisiae cells overexpressing CsFAD2 microsomal desaturase and grown at two different temperatures, overview; gene CsFAD2, variant FAD2-3, genetic structure, DNA and amino acid sequence determination and analysis, sequence comparisons and phylogenetic analysis, quantitative real-time PCR enzyme expression analysis, subcloning in Escherichia coli strain XL1-Blue, and functional recombinant expression in Saccharomyces cerevisiae strain W303-1A . The recombinant CsFAD2 shows conversion of 18:1DELTA9 to 18:2DELTA9,12, slightly better at 30°C than at 22°C, and it is also able to desaturate palmitoleic acid (16:1DELTA9) to hexadecadienoic acid (16:2DELTA9,12). Fatty acid composition of Saccharomyces cerevisiae cells overexpressing CsFAD2 microsomal desaturase and grown at two different temperatures, overview
Names used: CsFAD2; FAD2; FAD2-1; FAD2-2; FAD2-3; oleate DELTA12desaturase

Haritos, V.S.; Horne, I.; Damcevski, K.; Glover, K.; Gibb, N. Unexpected functional diversity in the fatty acid desaturases of the flour beetle Tribolium castaneum and identification of key residues determining activity (2014), Insect Biochem. Mol. Biol., 51, 62-70 .
Organisms: Tribolium castaneum
Protein: A0A096XDB7
Variants: deletion of the entire C-terminal histidine-rich insert of TcasZ12 results in almost total abolition of activity. However, reinstating two histidine residues to the truncated TcasZ12 sequence partially restored DELTA12 desaturase activity
Names used: TcasZ12

Bucek, A.; Matouskova, P.; Sychrova, H.; Pichova, I.; Hruskova-Heidingsfeldova, O. DELTA12-Fatty acid desaturase from Candida parapsilosis is a multifunctional desaturase producing a range of polyunsaturated and hydroxylated fatty acids (2014), PLoS ONE, 9, e93322 .
Organisms: Candida parapsilosis, Candida parapsilosis CP-69
Protein: cpFAD2 (C3W956) [Candida parapsilosis, Candida parapsilosis CP-69]
Natural substrates and products: analysis of content in polyunsaturated and hydroxylated fatty acids in the cells, mass spectrometric analysis, overview [Candida parapsilosis, Candida parapsilosis CP-69]
Substrates and products: the enzyme produces a range of DELTA12- and DELTA15-polyunsaturated fatty acids. The major products of CpFad2 are linoleic and hexadecadienoic acid (D9,D12-16:2), accompanied by alpha-linolenic acid and hexadecatrienoic acid (DELTA9,DELTA12,DELTA15-16:3). Using GC/MS analysis of trimethylsilyl derivatives, ricinoleic acid (12-hydroxy-9-octadecenoic acid) is identified as an additional product [Candida parapsilosis, Candida parapsilosis CP-69]; unambiguous identification of the triunsaturated product of CpFad2 as DELTA9,DELTA12,DELTA15-16:3 with terminal (n-1) double bond by comparing its spectrum to that of DELTA9,DELTA12,DELTA15-16:3 methylester [Candida parapsilosis, Candida parapsilosis CP-69]
Function: physiological function (DELTA12-fatty acid desaturase CpFAD2 from Candida parapsilosis is a multifunctional desaturase producing a range of polyunsaturated and hydroxylated fatty acids) [Candida parapsilosis]
Cloning: gene FAD2, DNA and amino acid sequence determination and analysis, sequence comparisons and phylogenetic analysis, overexpression in Saccharomyces cerevisiae strain BY4741 supplemented with linoleic acid (DELTA9,DELTA12-18:2) and hexadecadienoic acid (DELTA9,DELTA12-16:2) leads to accumulation of DELTA15-PUFAs, i.e., alpha-linolenic acid (DELTA9,DELTA12,DELTA15-18:3) and hexadecatrienoic acid with an unusual terminal double bond (DELTA9,DELTA12,DELTA15-16:3) results in production of a range of DELTA12- and DELTA15-PUFAs. The major products of CpFad2 are linoleic and hexadecadienoic acid (DELTA9,DELTA12-16:2), accompanied by alpha-linolenic acid and hexadecatrienoic acid (DELTA9,DELTA12,DELTA15-16:3). Ricinoleic acid (12-hydroxy-9-octadecenoic acid) is an additional product of CpFad2 identified by GC/MS analysis [Candida parapsilosis]; overexpression in Saccharomyces cerevisiae [Candida parapsilosis]
Names used: CpFAD2 [Candida parapsilosis]; CpFAD2 (DELTA12/DELTA15-fatty acid desaturase) [Candida parapsilosis]; DELTA12-fatty acid desaturase [Candida parapsilosis]

Naraikina N.V, N.N.; Sinkevich M.S, S.M.; Demin I.N, D.I.; Selivanov A.A, S.A.; Moshkov I.E, M.I.; Trunova T.I, T.T. Changes in the activity of superoxide dismutase isoforms in the course of low-temperature adaptation in potato plants of wild type and transformed with DELTA12-acyl-lipid desaturase gene (2014), Russ. J. Plant Physiol., 61, 332-338 .
Organisms: Synechocystis sp.
Protein: desA (P20388)
Function: metabolism (Solanum tuberosum L., cv. Desnitsa plants of wild type are transformed with desA gene of DELTA12-acyl-lipid desaturase from Synechocystis sp. PCC 6803. The transformed plants differ from the wild-type by elevated polyunsaturated fatty acids content in membrane lipids and greater resistance to oxidative stress under hypothermia)
Cloning: Solanum tuberosum L., cv. Desnitsa plants of wild type are transformed with desA gene of DELTA12-acyl-lipid desaturase from Synechocystis sp. PCC 6803. The transformed plants differ from the wild-type by elevated polyunsaturated fatty acids content in membrane lipids and greater resistance to oxidative stress under hypothermia
Names used: DELTA12-acyl-lipid desaturase; DesA

Gerasymenko, I.; Sakhno, L.; Kyrpa, T.; Ostapchuk, A.; Hadjiev, T.; Goldenkova-Pavlova, I.; Sheludko, Y. Characterization of Nicotiana tabacum plants expressing hybrid genes of cyanobacterial DELTA9 or DELTA12 acyl-lipid desaturases and thermostable lichenase (2015), Russ. J. Plant Physiol., 62, 283-291 .
Organisms: Synechocystis sp., Synechocystis sp. PCC 6803
Protein: desA (P20388) [Synechocystis sp., Synechocystis sp. PCC 6803]
Localisation: membrane (membrane-bound) [Synechocystis sp.]
Variants: establishment of transgenic lines of Nicotiana tabacum expressing hybrid genes of Synechocystis sp. PCC 6803 DELTA12 (desA) acyl-lipid desaturase and Synechococcus vulcanus DELTA9 (desC) acyl-lipid desaturase with or without sequence coding for transit peptide of Rubisco small subunit of Arabidopsis thaliana under control of a constitutive promoter. Reliable increase of linoleic acid portion (C18:2, DELTA9,12) accompanied with decrease of alpha-linolenic acid (C18:3, DELTA9,12,15) relative amount is detected for plants expressing hybrid desA::licBM3 gene. No reliable changes are detected in fatty acid profiles and unsaturation index of plants transformed with DELTA9 desaturase gene desC::licBM3 lacking signals of intracellular targeting while expression of this gene with Arabidopsis thaliana Rubisco small subunit transit peptide sequence caused growth of C18:3 alpha-linolenic acid part simultaneously with reduction of C18:2 linoleic acid part, as well as increase of unsaturation index. No changes in relative amount of DELTA9monounsaturated fatty acids were observed in any of studied lines. All plants expressing desaturase genes exhibited enhanced levels of superoxide dismutase (SOD) activity after cold treatment in contrast to control lines with suppressed SOD activity after cold treatment [Synechocystis sp.]
Cloning: recombinant expression of hybrid gene of Synechococcus vulcanus DELTA12 (desA) acyllipid desaturase in Nicotiana tabacum cv. Wisconsin, as chimeric enzyme DesA-LicBM3 with reporter thermostable lichenase of Clostridium thermocellum, expression with or without the sequence coding for transit peptide of Rubisco small subunit of Arabidopsis thaliana under control of the 35S CaMV constitutive promoter using the Agrobacterium tumefaciens strain GV3101-mediated transformation method, measurement of recombinant lichenase activity. Plants expressing RTP::desA::licBM3 gene coding for DELTA12 desaturase with the transit peptide for transport into chloroplasts causes a reliable increase of DELTA9,12-18:2 fatty acids and a decrease of DELTA9,12,15-18:3 fatty acids [Synechocystis sp.]; transgenic lines of Nicotiana tabacum expressing hybrid genes of Synechocystis sp. PCC 6803 DELTA12 (desA) acyl-lipid desaturase and Synechococcus vulcanus DELTA9 (desC) acyl-lipid desaturase with or without sequence coding for transit peptide of Rubisco small subunit of Arabidopsis thaliana under control of a constitutive promoter are established [Synechocystis sp. PCC 6803]
Names used: acyl-lipid DELTA12 desaturase [Synechocystis sp.]; DELTA12 acyl-lipid desaturase [Synechocystis sp.]; DELTA12-acyl-lipid desaturase [Synechocystis sp. PCC 6803]; DesA [Synechocystis sp., Synechocystis sp. PCC 6803]